RORB (RAR-related orphan receptor B)
Signalling relations curated in SPIKE. Organism: Homo sapiens.

Downstream: RORB activates (+) BMAL1 by transcription regulation [Liu 2008, PMID 18454201]